Organism: Rattus norvegicus
Source: CORUM 5.0

Subunits:
- Napb
- Nsf
- Stx1a

Complex: Nsf-Stx1a-NAPB complex